MNXR172593: leukocyte elastase

Reaction: Methoxysuccinyl-Ala-Ala-Pro-Val + coumarin 120 = Methoxysuccinyl-Ala-Ala-Pro-Val-7-(4-methyl)coumarylamide + H2O
Not balanced or not checked.
EC numbers: 3.4.21.37 (leukocyte elastase); 3.4.21.76 (myeloblastin)

The same reaction in each source database:
- SABIO-RK 14767: H2O + Methoxysuccinyl-Ala-Ala-Pro-Val-7-(4-methyl)coumarylamide = NH2Mec + Methoxysuccinyl-Ala-Ala-Pro-Val
